MNXR204629: reaction in the MetaNetX namespace

Reaction: PMF [side 1] + Donepezil Metabolite M12 [side 1] = PMF [side 2] + Donepezil Metabolite M12 [side 2]
Mass and charge balanced. Transport between compartments.
Compounds:
- PMF (MNXM01; mnx:PMF), H, charge 1, SMILES [H+]
- Donepezil Metabolite M12 (MNXM1560598; vmhM:dnpz_m12), C29H35NO9, charge 0, SMILES COC1=C(O[C@@H]2O[C@H](C(=O)O)[C@@H](O)[C@H](O)[C@H]2O)C=C2CC(CC3CCN(CC4=CC=CC=C4)CC3)C(=O)C2=C1

The same reaction in each source database:
- VMH DNPZ_M12t2: h [extracellular] + Donepezil Metabolite M12 [extracellular] => h [cytosol] + Donepezil Metabolite M12 [cytosol]
- VMH DNPZ_M12t2pp: h [periplasm] + Donepezil Metabolite M12 [periplasm] => h [cytosol] + Donepezil Metabolite M12 [cytosol]
